The Intraflagellar Transporter-A Complex (Ift-A) Family (TC 1.X.1)
============================================================

Transporter Classification Database family. Class 1: Channels/Pores; subclass 1.X: .

The Intraflagellar Transporter-A Complex (Ift-A) Family The Ift-A complex appears to be a multicomponent complex that functions to transport flagellar/ciliary membrane proteins under the eukaryotic ciliary membrane. As a component of the IFT complex A (IFT-A), a complex required for retrograde ciliary transport and entry into cilia of G protein-coupled receptors (GPCRs), it is involved in ciliogenesis and ciliary protein trafficking (Mill et al. 2011, Duran et al. 2017, Takahara et al. 2018). Not all of the ItfA complex have been identified. Here, we list only a few of them.